RIPK3 interacts with MAVS to regulate type I IFN-mediated immunity to Influenza A virus infection
RIPK3 interacts with MAVS to regulate type I IFN-mediated immunity to Influenza A virus infection. Jeffrey Downey, et al. PLoS Pathog. 2017 Apr;13(4):e1006326. PMC5406035, F5

Pulmonary infection by IAV triggers the recruitment of monocytes from the bone marrow that differentiate into macrophages. IAV encounters and infects those macrophages, where viral RNA activates the RIG-I/MAVS pathway, leading to production of the key anti-viral cytokine IFN-β. IAV-induced RIPK3 interaction with MAVS at the mitochondria and may represent an immune evasion strategy to decrease IFN-β production. In the absence of RIPK3, there is increased RIPK1/MAVS interactions, which enhance downstream signaling, resulting in higher TBK1/IRF3 activation and IFN-β mRNA levels. However, this mechanism is counteracted by the RIPK3-mediated activation of PKR. PKR stabilizes IFN-β mRNA through the poly(A) tail, leading to increased IFN-β protein production and, ultimately, host protection.

Text mining of the figure suggests these Homo sapiens genes: RIPK3, RIPK1, MAVS, IRF3
